MNXR176782: geranylgeranyl-diphosphate:protein-cysteine geranyltransferase

Reaction: diphosphate + S-geranylgeranyl-L-cysteine residue = PROT-CYS + (2E,6E,10E)-geranylgeranyl diphosphate
Mass and charge balanced.
Compounds:
- diphosphate (MNXM11; chebi:33019), HO7P2, charge -3, SMILES [H]OP(=O)([O-])OP(=O)([O-])[O-]
- S-geranylgeranyl-L-cysteine residue (MNXM7755; chebi:86021), C23H37NOS*2, charge 0, SMILES [*]N[C@@H](CSC/C=C(\C)CC/C=C(\C)CC/C=C(\C)CCC=C(C)C)C([*])=O
- PROT-CYS (MNXM680837; seedM:cpd27814), C3H5NOS*2, charge 0, SMILES [*][NH2+][C@@H](C[S-])C([*])=O
- (2E,6E,10E)-geranylgeranyl diphosphate (MNXM728266; chebi:58756), C20H33O7P2, charge -3, SMILES CC(C)=CCC/C(C)=C/CC/C(C)=C/CC/C(C)=C/COP(=O)([O-])OP(=O)([O-])[O-]
EC numbers: 2.5.1.59 (protein geranylgeranyltransferase type I); 2.5.1.60 (protein geranylgeranyltransferase type II)

The same reaction in each source database:
- ModelSEED rxn23872 (geranylgeranyl-diphosphate:protein-cysteine geranyltransferase; GGTase-I; GGTaseI; RXN-3701.c; protein geranylgeranyltransferase type I): Geranylgeranyl diphosphate + PROT-CYS = PPi + H+ + S-GERANYLGERANYL-PROTEIN
